# 1: reactions of human microbiome metabolites

Source: MiMeDB, the Microbial Metabolites Database

## Reactions (main precursor => main product)
Acetyl-CoA => Acetyl-CoA; enzyme: Acetyl Coenzyme A Transport, Nuclear; type: transport, nuclear; source VMH
N-Acetylgalactosamine => N-Acetyl-D-galactosamine 1-phosphate; enzyme: N-Acetylgalactosamine Kinase; type: aminosugar metabolism; source KEGG; VMH
N-Acetylgalactosamine => N-Acetyl-D-galactosamine 1-phosphate; enzyme: N-Acetylgalactosamine Kinase (ITP); type: aminosugar metabolism; source VMH
N-Acetylgalactosamine => N-Acetylgalactosamine; enzyme: N-Acetyl-Galactosamine Intracellular Transport; type: transport, golgi apparatus; source VMH
N-Acetylgalactosamine => N-Acetylgalactosamine; enzyme: N-Acetyl-Galactosamine Lysosomal Efflux; type: transport, lysosomal; source VMH
N-Acetyl-D-glucosamine => N-Acetyl-D-glucosamine; enzyme: N-Acetyl-Glucosamine Lysosomal Efflux; type: transport, lysosomal; source VMH
Beta GalNAc globoside (homo sapiens) => Beta GalNAc globoside (homo sapiens); enzyme: Acgbgbside Hs Intracellular Transport; type: transport, golgi apparatus; source VMH
Beta GalNAc globoside (homo sapiens) => Beta GalNAc globoside (homo sapiens); enzyme: Acgbgbside Hs Intracellular Transport; type: transport, lysosomal; source VMH
N-Acetylneuraminic acid => N-Acetylneuraminic acid; enzyme: N-Acetylneuraminate Nuclear Import; type: transport, nuclear; source VMH
Acetic acid => Acetic acid; enzyme: Acetate Mitochondrial Transport via Proton Symport; type: transport, mitochondrial; source VMH
Acetic acid => Acetic acid; enzyme: Acetate Transport, Golgi Apparatus; type: transport, golgi apparatus; source VMH
Acetoacetic acid => Acetone; enzyme: Acetoacetate Decarboxylation (Irreversible), Mitochondrial; type: propanoate metabolism; source KEGG; VMH
Adenosine => ADP; enzyme: Adenosine Kinase, Mitochondrial; type: nucleotide interconversion; source KEGG; VMH
ADP => ADP; enzyme: ADP Transporter, Peroxisomal; type: transport, peroxisomal; source VMH
(7Z,10Z,13Z,16Z)-docosatetraenoate => (7Z,10Z,13Z,16Z)-docosatetraenoate; enzyme: Fatty Acid Transport via Diffusion; type: transport, extracellular; source VMH
S-Adenosylhomocysteine => S-Adenosylhomocysteine; enzyme: S-Adenosyl-L-Homocysteine Nuclear Transport; type: transport, nuclear; source VMH
S-Adenosylhomocysteine => S-Adenosylhomocysteine; enzyme: S-Adenosyl-L-Homocysteine Intracellular Diffusion; type: transport, endoplasmic reticular; source VMH
Oxoglutaric acid => Oxoglutaric acid; enzyme: Akg Transporter, Peroxisome; type: transport, peroxisomal; source VMH
2-Aminomuconic acid => Oxoadipic acid; enzyme: 2-Aminomuconate Reductase; type: tryptophan metabolism; source KEGG; VMH
S-Adenosylmethionine => S-Adenosylmethionine; enzyme: S-Adenosyl-L-Methionine Intracellular Diffusion; type: transport, endoplasmic reticular; source VMH
S-Adenosylmethionine => S-Adenosylmethionine; enzyme: S-Adenosyl-L-Methionine Nuclear Transport; type: transport, nuclear; source VMH
Adenosine monophosphate => Adenosine monophosphate; enzyme: AMP Transporter, Peroxisome; type: transport, peroxisomal; source VMH
Adenosine monophosphate => Adenosine monophosphate; enzyme: AMP Transporter, Endoplasmic Reticulum; type: transport, endoplasmic reticular; source VMH
Androsterone => Androsterone; enzyme: Androsterone Transport; type: transport, extracellular; source VMH
Androsterone => Androsterone; enzyme: Androsterone Intracellular Transport; type: transport, endoplasmic reticular; source VMH
L-2-Amino-3-oxobutanoic acid => Aminoacetone; enzyme: L-2-Amino-3-Oxobutanoate Decarboxylation, Mitochondrial (Spontaneous); type: glycine, serine, alanine, and threonine metabolism; source KEGG; VMH
Aquacobalamin => Aquacobalamin; enzyme: Aquacob-(III)-Alamin Uptake; type: transport, extracellular; source VMH
L-Arabinose => L-Arabinose; enzyme: L-Arabinoase Extracellular Transport; type: transport, extracellular; source VMH
Eicosanoyl-CoA => Eicosanoyl-CoA; enzyme: Fatty Acid Intracellular Transport; type: transport, peroxisomal; source VMH
Arachidonyl-CoA => Arachidonyl-CoA; enzyme: Fatty Acid Intracellular Transport; type: transport, peroxisomal; source VMH
Arachidic acid => Arachidic acid; enzyme: Fatty Acid Transport via Diffusion; type: transport, extracellular; source VMH
Ascorbic acid => Dehydroascorbic acid; enzyme: Ascorbic Acid Oxidase; type: vitamin c metabolism; source VMH
Ascorbic acid => Ascorbic acid; enzyme: L-Ascorbate Transport via Facilitated Diffusion; type: transport, extracellular; source VMH
L-Asparagine => L-Asparagine; enzyme: L-Asparagine Transport, Mitochondrial; type: transport, mitochondrial; source VMH
D-Aspartic acid => D-Aspartic acid; enzyme: D-Aspartate Transport, Peroxisomal; type: transport, peroxisomal; source VMH
ADP => ADP; enzyme: ADP/ATP Transporter, Endoplasmic Reticulum; type: transport, endoplasmic reticular; source KEGG; VMH
Adenosine monophosphate => Adenosine monophosphate; enzyme: AMP/ATP Transporter, Endoplasmic Reticulum; type: transport, endoplasmic reticular; source VMH
Adenosine triphosphate => Adenosine triphosphate; enzyme: ATP Diffusion in Nucleus; type: transport, nuclear; source VMH
Adenosine triphosphate => Adenosine triphosphate; enzyme: ATP Transporter, Peroxisomal; type: transport, peroxisomal; source VMH
alpha-Tocotrienol => alpha-Tocotrienol; enzyme: Alpha-Tocotrienol (Vit. E) Transport; type: transport, extracellular; source VMH
beta-Alanine => beta-Alanine; enzyme: Beta-Alanine Reversible Mitochondrial Transport (Diffusion); type: transport, mitochondrial; source VMH